TIM23(motor) subcomplex (GRPEL2, HSPA9), mitochondrial
Homo sapiens, CORUM

Most mitochondrial proteins are nuclearly encoded and are imported into the matrix compartment where they are properly folded. This process is facilitated by the mitochondrial heat shock protein 70 (mtHsp70), a chaperone contributing to mitochondrial protein quality control. Nucleotide exchange factors (NEFs) play a crucial role in exchanging ADP for ATP at mtHsp70's nucleotide-binding domain, thereby modulating mtHsp70's chaperone activity. Two putative NEF orthologs, GrpE-like 1 (GrpEL1) and GrpEL2, are reported that modulate mtHsp70's function in human cells. Both GrpEL1 and GrpEL2 associate with mtHsp70 as a hetero-oligomeric subcomplex and regulate mtHsp70 function. The formation of this subcomplex was critical for conferring stability to the NEFs, helped fine-tune mitochondrial protein quality control, and regulated crucial mtHsp70 functions, such as import of preproteins and biogenesis of Fe-S clusters (PMID:28848044).The TIM23 complex is anchored to the inner mitochondrial membrane (IMM) and exists as a hetero-oligomeric complex, composed of various subunits. It consists of an integral membrane embedded core complex as well as an import motor. The core complex contains three essential subunits named TIM17A/B, TIM23, and TIM50. Additionally, the membrane-embedded part has the two non-essential subunits TIM21 and ROMO1. The import motor, also known as the presequence translocase-associated motor (PAM) complex, drives translocation across the IMM, aided by ATP hydrolysis, and consists of TIM44, mtHSP70, DNAJC15/19, TIM16, and GRPEL1/2 (PMID: 34064758).

Synonyms: mtHsp70-GrpEL2 complex; PAM subcomplex (GRPEL2, HSPA9)
Functions: PAM complex, Tim23 associated import motor; mitochondrion; protein targeting to mitochondrion; mitochondrial transport; protein import into mitochondrial matrix; heat shock protein binding
Cell line: HeLa cells; HEK293T cells
Purification: biophysical
Reference: PMID 28848044

Subunits (2):
- GRPEL2 (GrpE like 2, mitochondrial): GrpE protein homolog 2, mitochondrial
- HSPA9 (heat shock protein family A (Hsp70) member 9): Stress-70 protein, mitochondrial
